EC 2.7.3.9: phosphoenolpyruvate-protein phosphotransferase (BRENDA) (part 2 of 4)
Reaction: phosphoenolpyruvate + protein histidine = pyruvate + protein N-pros-phosphohistidine

Metals and ions:
- Co2+ (Km: 0.05 mM); Salmonella enterica subsp. enterica serovar Typhimurium [Kukuruzinska 1982b]
- Co2+ (can substitute for Mg2+); Salmonella enterica subsp. enterica serovar Typhimurium [Saier 1980]
- Mg2+; Salmonella enterica subsp. enterica serovar Typhimurium, Pseudomonas aeruginosa, Escherichia coli, Streptomyces coelicolor [Weigel 1982a, Durham 1982, Misset 1980, Hurtado-Gomez 2006]
- Mg2+ (50 mM used in assay conditions); Bacillus subtilis [Morabbi Heravi 2018]
- Mg2+ (Km: 0.53 mM); Salmonella enterica subsp. enterica serovar Typhimurium [Kukuruzinska 1982b]
- Mg2+ (binding of phosphoenolpyruvate requires Mg2+); Escherichia coli [Patel 2006b]
- Mg2+ (enzyme I of the PEP:sugar phosphotransferase system is regulated by a monomer-dimer equilibrium. A Mg2+-dependent autophosphorylation by phosphoenolpyruvate requires the homodimer. Physiological concentrations of phosphoenolpyruvate and Mg2+ increase, whereas pyruvate and Mg2+ decrease the amount of dimeric, active dephospho-enzyme I); Escherichia coli [Dimitrova 2003]
- Mg2+ (induces small conformational changes, large conformational changes with Mg2+ and phosphoenolpyruvate, swivelling mechanism, dimerization of the enzyme depends on its ligands); Escherichia coli [Patel 2006a]
- Mg2+ (necessary for dimerization, only the dimeric enzyme can be phosphorylated); Escherichia coli [Hoving 1982]
- Mn2+ (Km: 0.05 mM); Salmonella enterica subsp. enterica serovar Typhimurium [Kukuruzinska 1982b]
- Mn2+ (can substitute for Mg2+); Escherichia coli [Hoving 1982]

Activators (+):
- Co2+ (activation); Salmonella enterica subsp. enterica serovar Typhimurium [Saier 1980]
- Mg2+ (activation); Salmonella enterica subsp. enterica serovar Typhimurium [Saier 1980]
- Mn2+ (activation); Salmonella enterica subsp. enterica serovar Typhimurium [Saier 1980]
- phosphoenolpyruvate (dependent on); Streptomyces coelicolor [Hurtado-Gomez 2008]
- phosphoenolpyruvate (physiological concentrations of phosphoenolpyruvate and Mg2+ increase the amount of dimeric, active dephospho-enzyme I); Escherichia coli [Dimitrova 2003]
- pyruvate (2 mM stimulates); Pseudomonas aeruginosa [Durham 1982]

Inhibitors (-):
- DeoR-type transcriptional regulator SugR acts as a repressor for genes encoding the phosphoenolpyruvate:sugar phosphotransferase system, PTS, overview. Identification of the SugR binding motifs in ptsI by competitve EMSA studies, overview. The effectors fructose-1-phosphate, fructose-1,6-bisphosphate, and glucose-6-phosphate influence the binding activity of the SugR repressor; Corynebacterium glutamicum [Gaigalat 2007]
- design and development of specific drugs, which can be obtained from peptides or protein fragments able to interfere with the first reaction of the protein cascade: the phosphorylation of the HPr by the first enzyme, the so-called enzyme enzyme I, overview. Interaction and binding analysis by fluorescence and circular dichroism, thermodynamic parameters, detailed overview; Streptomyces coelicolor [Hurtado-Gomez 2008]
- enzyme PtsA binding peptides derived from its putative target molecules, i.e. AVVVNDANRTRK, ADDESPEMKPGX, TXQVSNHKNHTN, LDSIRIIVIRRI, ADGGVPV, and DQRPAXRRMYRA, inhibit pneumococcal adhesion in vitro to lung- and tracheal-derived cell lines. In addition, the tested peptides inhibit lung colonization after intranasal inoculation of mice with Streptococcus pneumoniae; Streptococcus pneumoniae [Mizrachi Nebenzahl 2016a]
- enzyme-inhibitor molecular docking of the ligand molecule, xanthone derivative ZINC14764604 or (4,5,6-triacetyloxy-9-oxoxanthen-3-yl)acetate, with the EI-HPr (histidine-containing phosphoryl carrier protein) complex, PDB ID 3EZA, and structure modelling, overview. Residues His189 of EI and His15 of HPr are involved in binding; Escherichia coli [Huang 2013]
- not inhibitory: AMP, ADP, ATP, GMP, GDP, GTP, cAMP, cGMP, acetyl-CoA, acetyl phosphate, glucose 6-phosphate, glucose 1-phosphate, fructose 1,6-diphosphate, L-histidine, D-histidine; Escherichia coli [Waygood 1980]
- (4,5,6-triacetyloxy-9-oxoxanthen-3-yl)acetate; Escherichia coli [Huang 2013]
- 1,3,5-trihydroxy-2,4-bis(3-methylbut-2-enyl)xanthen-9-one; Escherichia coli [Huang 2013]
- 1,3,6,7-tetrahydroxy-2,8-bis(3-methylbut-2-enyl)xanthen-9-one; Escherichia coli [Huang 2013]
- 1,3,6-trihydroxy-7-methoxy-2,8-bis(3-methylbut-2-enyl)xanthen-9-one; Escherichia coli [Huang 2013]
- 1,3-bis(2-oxopropoxy)-9H-xanthen-9-one; Escherichia coli [Huang 2013]
- 1,6-dihydroxy-3,7-dimethoxy-2,8-bis(3-methylbut-2-enyl)xanthen-9-one; Escherichia coli [Huang 2013]
- 2,7-bis(2-aminoethoxy)xanthen-9-one; Escherichia coli [Huang 2013]
- 2,8-dihydroxy-1,6-dimethoxyxanthen-9-one; Escherichia coli [Huang 2013]
- 2-[3-(prop-2-enylamino)propoxy]xanthen-9-one; Escherichia coli [Huang 2013]
- 2-Bromoacetyl-1-phosphonate; Salmonella enterica subsp. enterica serovar Typhimurium [Saier 1980]
- 2-Hydroxy-3-butenoic acid (inactivation); Escherichia coli [Walsh 1973]
- 2-phosphoglycerate; Salmonella enterica subsp. enterica serovar Typhimurium [Saier 1980]
- 3-phosphoglycerate; Salmonella enterica subsp. enterica serovar Typhimurium [Saier 1980]
- 5,7-diacetyl-6-(5-carboxy-6,7-dihydroxy-4-oxochromen-3-yl)-2,3-dihydroxy-9-oxoxanthene-1-carboxylic acid; Escherichia coli [Huang 2013]
- 6-chloro-2-(methylaminomethyl)xanthen-9-one; Escherichia coli [Huang 2013]
- acetylphosphonate; Salmonella enterica subsp. enterica serovar Typhimurium [Saier 1980]
- Bromopyruvate; Salmonella enterica subsp. enterica serovar Typhimurium [Saier 1980]
- Co2+; Salmonella enterica subsp. enterica serovar Typhimurium [Kukuruzinska 1982b]
- HPr9-30 peptide (i.e. Ac-GWAEGLHARPASIFVRAATATG-CONH2, derived from HPrsc, spanning residues Gly-9 to Ala-30); Streptomyces coelicolor [Hurtado-Gomez 2008]
- methyl 2-((3-[(1-methoxy-1-oxopropan-2-yl)oxy]-9-oxo-9H-xanthen-1-yl)oxy)propanoate; Escherichia coli [Huang 2013]
- methyl 4-([(1-hydroxy-9-oxo-9H-xanthen-3-yl)oxy]methyl)benzoate; Escherichia coli [Huang 2013]
- Methylacetylphosphonate; Salmonella enterica subsp. enterica serovar Typhimurium [Saier 1980]
- N-ethylmaleimide (irreversible inactivation); Mycoplasma capricolum [Jaffor Ullah 1977]
- oxalate; Salmonella enterica subsp. enterica serovar Typhimurium, Escherichia coli [Saier 1980, Teplyakov 2006]
- propan-2-yl,2-((9-oxo-3-[2-oxo-2-(propan-2-yloxy)ethoxy]-9H-xanthen-1-yl)oxy)acetate; Escherichia coli [Huang 2013]
- pyruvate (physiological concentrations of pyruvate and Mg2+ decrease the amount of dimeric, active dephospho-enzyme I); Escherichia coli [Dimitrova 2003]
- sulfhydryl reagents; Salmonella enterica subsp. enterica serovar Typhimurium [Kukuruzinska 1982b]
- Zn2+; Salmonella enterica subsp. enterica serovar Typhimurium [Kukuruzinska 1982b]

Ki:
- 0.28 mM for oxalate (inhibits the phosphorylated enzyme); Escherichia coli [Teplyakov 2006]
- 0.7 mM for Co2+; Salmonella enterica subsp. enterica serovar Typhimurium [Kukuruzinska 1982b]

KM:
- kinetics of partial reactions; Salmonella enterica subsp. enterica serovar Typhimurium [Weigel 1982b]
- 0.0054 mM for histidine-containing protein; Salmonella enterica subsp. enterica serovar Typhimurium [Weigel 1982a, Kukuruzinska 1982b]
- 0.0105 mM for histidine-containing protein (23°C, pH6.5); Escherichia coli [Waygood 1980]
- 0.026-0.031 mM for histidine-containing protein (37°C, pH 7.0); Streptococcus salivarius [Vadeboncoeur 1983]
- 0.18 mM for phosphoenolpyruvate (23°C, pH6.5); Escherichia coli [Waygood 1980]
- 0.195-0.2 mM for phosphoenolpyruvate; Salmonella enterica subsp. enterica serovar Typhimurium [Kukuruzinska 1982b]
- 0.195-0.2 mM for phosphoenolpyruvate (37°C, pH 7.2); Salmonella enterica subsp. enterica serovar Typhimurium [Weigel 1982a]
- 0.2 mM for phosphoenolpyruvate (between 0.2 and 0.4); Escherichia coli [Patel 2006b]
- 0.3 mM for phosphoenolpyruvate; Salmonella enterica subsp. enterica serovar Typhimurium [Saier 1980]
- 0.47-0.48 mM for phosphoenolpyruvate (37°C, pH 7.0); Streptococcus salivarius [Vadeboncoeur 1983]
- 0.68 mM for phosphoenolpyruvate (32°C); Pseudomonas aeruginosa [Durham 1982]
- 12 mM for protein histidine (at pH 6,1); Streptococcus salivarius [Casabon 2006]
- 20 mM for protein histidine (at pH 7,0); Streptococcus salivarius [Casabon 2006]
- 39 mM for protein histidine (at pH 7,9); Streptococcus salivarius [Casabon 2006]

Specific activity:
- 145-400 µmol/min/mg (at 37°C); Streptococcus salivarius [Casabon 2006]
- 530 µmol/min/mg (37°C, pH 7.0); Streptococcus salivarius [Vadeboncoeur 1983]
- 85 µmol/min/mg; Enterococcus faecalis [Alpert 1985]
- 8929 µmol/min/mg; Salmonella enterica subsp. enterica serovar Typhimurium [Weigel 1982a, Kukuruzinska 1982b]
- 95 µmol/min/mg; Escherichia coli [Waygood 1980]

Function:
- evolution (the phosphoenolpyruvate phosphotransferase system (PTS) is ubiquitous in eubacteria and absent from eukaryotes); Escherichia coli [Huang 2013]
- malfunction (a deletion mutant exhibits increased surface accumulation compared with wild type Vibrio cholerae); Vibrio cholerae serotype O1 [Houot 2010]
- malfunction (deficiency of enzyme I, EI, of the phosphoenolpyruvate phosphotransferase system in bacterial mutants lead to severe growth defects); Escherichia coli [Huang 2013]
- malfunction (enzyme-deficient mutants with diminished intracellular survival show down-regulation of the PhoPQ regulon and Salmonella pathogenicity island and flagella genes); Salmonella enterica subsp. enterica serovar Typhimurium [Lim 2019]
- metabolism (all phosphotransferase system proteins inclusive enzyme I required to transport glucose in Escherichia coli regulate a metabolic function); Escherichia coli [Lazazzera 2010]
- metabolism (enzyme expression enables cells to grow with maltose, GlcNAc, sucrose, and trehalose); Bacillus subtilis [Morabbi Heravi 2018]
- metabolism (the enzyme I gene is involved in fructose metabolism); Haloferax volcanii [Pickl 2012]
- metabolism (the phosphoenolpyruvate phosphotransferase system consists of two phosphoryl carriers, enzyme I (EI) and the histidine-containing phosphoryl carrier protein (HPr), and several PTS transporters, catalyzing the concomitant uptake and phosphorylation of several carbohydrates); Escherichia coli [Huang 2013]
- metabolism (the phosphoenolpyruvate-dependent carbohydrate:phosphotransferase system constitutes a complex transport and sensory system and consists of two cytoplasmic energy-coupling proteins, Enzyme I (EI) and HPr, and one of more than 20 different carbohydrate-specific membrane proteins named Enzyme II (EII), which catalyze the uptake and concomitant phosphorylation of numerous carbohydrates); Escherichia coli [Gabor 2011]
- physiological function (phosphorylation of histidine protein and FPr protein by enzyme I represses Vibrio cholerae biofilm formation in minimal medium supplemented with glucose or pyruvate); Vibrio cholerae serotype O1 [Houot 2010]
- physiological function (phosphotransferase system is required for intestinal colonization and inhibits biofilm formation); Vibrio cholerae serotype O1 [Lazazzera 2010]
- physiological function (recombinant PtsA and anti-rPtsA antiserum inhibit adhesion of Streptococcus pneumoniae to cultured human lung adenocarcinoma A549 cells, epitope screening, overview. Homologous sequences are found in human BMPER, multimerin1, protocadherin19, integrinbeta4, epsin1 and collagen type VIIalpha1 proteins, all of which can be found in A549 cells except the latter. anti-rPtsA Antiserum reduces bacterial virulence in the intravenous inoculation mouse model. The surface-localized PtsA functions as an adhesin); Streptococcus pneumoniae [Mizrachi Nebenzahl 2016a]
- physiological function (surface-localized enzyme functions as an adhesin for target host cells); Streptococcus pneumoniae [Mizrachi Nebenzahl 2016b]
- physiological function (the phosphoenolpyruvate-carbohydrate phosphotransferase system represents the most efficient system for the transport and phosphorylation of sugars, such as glucose); Escherichia coli [Escalante 2012]
- physiological function (the phosphorylation state of enzyme I of phosphoenolpyruvate phosphotransferase system is important for Lsr activation and AI-2 internalization); Escherichia coli [Pereira 2012]

Expression:
- up-regulated (during growth on fructose the gene cluster HVO1495 to HVO1499, encoding homologs of the five bacterial phosphotransferase system components inclusive enzyme I is highly upregulated as a cotranscript); Haloferax volcanii [Pickl 2012]

Localisation:
- cell wall; Streptococcus pneumoniae [Mizrachi Nebenzahl 2016a, Mizrachi Nebenzahl 2016b]
- cytoplasm; Escherichia coli, Vibrio cholerae serotype O1, Bacillus subtilis [Escalante 2012, Gabor 2011, Houot 2010, Morabbi Heravi 2018]
- cytoplasm (enzyme in cells from dense colonies grown on agar plates with LB medium or synthetic Neidhardt medium shows primarily bipolar or punctated distribution (concentrated in numerous discrete spots throughout the cell). In liquid culture, under carefully defined carbon-limiting growth conditions cellular levels of active enzyme remain constant for each carbon source, but distribution depends on C source, cell density, growth phase, and apparently on conditioned medium. Determination is diffuse (dispersed throughout the cell) during exponential growth on LB medium or ribose/Neidhardt medium. On ribose distribution is punctate in the stationary phase, reverting to diffuse when more ribose is added. In LB medium, both wild-type enzyme and a nonphosphorylatable mutant, H189Q, show a diffuse distribution during growth, but, shortly after the addition of isopropyl beta-D-thiogalactopyranoside distribution of wild-type enzyme becomes bipolar, trhat of H189Q-Y-EI does not); Escherichia coli [Patel 2004]
- cytosol; Streptomyces coelicolor, Clostridium tyrobutyricum [Hurtado-Gomez 2008, Jiang 2010, Romero-Beviar 2010]
- membrane (bound to cytoplasmic membrane); Cereibacter sphaeroides [Brouwer 1982]
- soluble; Escherichia coli, Mycoplasma capricolum [Waygood 1980, Jaffor Ullah 1977, Saffen 1987]
- soluble (membrane associated soluble factor); Cereibacter sphaeroides [Brouwer 1982]

Post-translational modification:
- dephosphorylation; Streptomyces coelicolor [Hurtado-Gomez 2006]
- no glycoprotein; Salmonella enterica subsp. enterica serovar Typhimurium [Weigel 1982a]
- phosphoprotein; Escherichia coli [Pereira 2012]
- phosphoprotein (phosphorylation of the N-terminal domain of enzyme I at His189 is catalyzed by the C-terminal domain of enzyme I); Caldanaerobacter subterraneus subsp. tengcongensis [Navdaeva 2011]
- phosphoprotein (the C-terminal domain can phosphorylate the N-terminal domain of enzyme I, but their binding is transient regardless of the presence of phosphoenolpyruvate); Escherichia coli [Yun 2012]
- phosphoprotein (the dimeric protein enzyme I is autophosphorylated on a histidine residue by PEP, followed by phosphoryl group transfer to the histidine phosphocarrier protein, HPr, overview); Streptomyces coelicolor [Hurtado-Gomez 2008]

Variants:
- N-terminal domain, thermodynamic properties; Escherichia coli [Chauvin 1996, Ginsburg 2000]
- deletion mutant strains, e.g. strains LJ705 and SB2950, lacking enzyme I and HPr from the phosphoenolpyruvate:sugar phosphotransferase system produces the constitutive analogues enzyme I fructose and FPr, but does no grow in minimal medium supplemented with non-PTS sugars melibiose, glycerol, and maltose, in complete absence of Luria-Bertani broth, growth occurs after addition of AMP, metabolism and phenotypes, overview; Salmonella enterica subsp. enterica serovar Typhimurium [Sutrina 2007]
- enzyme deletion mutant, alternative pathways; Salmonella enterica subsp. enterica serovar Typhimurium [Sutrina 2002]
- enzyme deletion mutants, virulence of; Salmonella enterica subsp. enterica serovar Typhimurium, Haemophilus influenzae, Staphylococcus aureus [Kok 2003]
- fusion protein of enzyme plus the remaining three subunits of glucose phosphotransferase system and Ala-Pro-rich linker sequences; Escherichia coli [Mao 1995]
- overview on mutants; Salmonella enterica subsp. enterica serovar Typhimurium, Staphylococcus aureus, Escherichia coli [Postma 1976]
- replacement of HPr and EI of Escherichia coli with the homologous proteins from Bacillus subtilis, a gram-positive bacterium, leads to severe growth defects on PTS sugars, suggesting that HPr of Bacillus subtilis cannot efficiently phosphorylate the EIIs of Escherichia coli, enhanced phosphorylation is achieved with Bacillus subtilis HPr mutants, overview; Corynebacterium glutamicum [Gaigalat 2007]
- replacement of HPr and enzyme I of Escherichia coli with the homologous proteins from Bacillus subtilis, a gram-positive bacterium, leads to severe growth defects on PTS sugars, suggesting that HPr of Bacillus subtilis cannot efficiently phosphorylate the enzyme IIs of Escherichia coli, enhanced phosphorylation is achieved with Bacillus subtilis HPr mutants, overview; Corynebacterium glutamicum [Gaigalat 2007]
- C502A (active site mutant); Caldanaerobacter subterraneus subsp. tengcongensis [Navdaeva 2011]
- G338D (significant loss of activity, no phosphorylation); Escherichia coli [Seok 1996]
- G338E (significant loss of activity, no phosphorylation); Escherichia coli [Seok 1996]
- G338H (significant loss of activity, diminishes phosphorylation); Escherichia coli [Seok 1996]
- G338N (significant loss of activity); Escherichia coli [Seok 1996]
- G338R (significant loss of activity, diminishes phosphorylation); Escherichia coli [Seok 1996]
- G338V (significant loss of activity,decrease in phosphorylation); Escherichia coli [Seok 1996]
- H15D 10-fold increase of Km, 1000-fold decrease of Vmax; Escherichia coli [Napper 1999]
- H186D (the phosphomimetic mutant of the N-terminal domain of enzyme I shows reduced thermal stability compared to the wild type enzyme); Streptomyces coelicolor [Domenech 2012a]
- H189A (active site mutant); Caldanaerobacter subterraneus subsp. tengcongensis [Navdaeva 2011]
- H189A (cannot undergo autophosphorylation, kinetics of dimerization); Escherichia coli [Dimitrova 2002]
- H189A (inactive enzyme form); Escherichia coli [Dimitrova 2003]
- H189A (thermodynamics); Escherichia coli [Ginsburg 2000]
- H189E (comparable to wild type enzyme); Escherichia coli [Dimitrova 2002]
- H189E (mutant retains ability for phosphorylation); Escherichia coli [Napper 2001]
- H189E (thermodynamics); Escherichia coli [Ginsburg 2000]
- H189Q (site directed mutagenesis); Escherichia coli [Patel 2006a]

References:
[Napper 2001] Napper, S.; Brokx, S.J.; Pally, E.; Kindrachuk, J.; Delbaere, L.T.J.; Waygood, E.B. Substitution of aspartate and glutamate for active center histidines in the Escherichia coli phosphoenolpyruvate:sugar phosphotransferase system maintain phosphotransfer potential (2001), J. Biol. Chem., 276, 41588-41593.
[Alpert 1985] Alpert, C.A.; Frank, R.; Stüber, K.; Deutscher, J.; Hengstenberg, W. Phosphoenolpyruvate-dependent protein kinase enzyme I of Streptococcus faecalis: purification and properties of the enzyme and characterization of its active center (1985), Biochemistry, 24, 959-964.
[Vadeboncoeur 1983] Vadeboncoeur, C.; Proulx, M.; Trahan, L. Purification of proteins similar to HPr and enzyme I from the oral bacterium Streptococcus salivarius. Biochemical and immunochemical properties (1983), Can. J. Microbiol., 29, 1694-1705.
[Weigel 1982a] Weigel, N.; Waygood, E.B.; Kukuruzinska, M.A.; Nakazawa, A.; Roseman, S. Sugar transport by the bacterial phosphotransferase system. Isolation and characterization of enzyme I from Salmonella typhimurium (1982), J. Biol. Chem., 257, 14461-14469.
[Weigel 1982b] Weigel, N.; Kukuruzinska, M.A.; Nakazawa, A.; Waygood, E.B.; Roseman, S. Sugar transport by the bacterial phosphotransferase system. Phosphoryl transfer reactions catalyzed by enzyme I of Salmonella typhimurium (1982), J. Biol. Chem., 257, 14477-14491.
[Hoving 1982] Hoving, H.; Koning, J.H.; Robillard, G.T. Escherichia coli phosphoenolpyruvate-dependent phosphotransferase system: role of divalent metals in the dimerization and phosphorylation of enzyme I (1982), Biochemistry, 21, 3128-3136.
[Brouwer 1982] Brouwer, M.; Elferink, M.G.L.; Robillard, G.T. Phosphoenolpyruvate-dependent fructose phosphotransferase system of Rhodopseudomonas sphaeroides: purification and physicochemical and immunochemical characterization of a membrane-associated enzyme I (1982), Biochemistry, 21, 82-88.
[Durham 1982] Durham, D.R.; Phibbs, P.V. Fractionation and characterization of the phosphoenolpyruvate: fructose 1-phosphotransferase system from Pseudomonas aeruginosa (1982), J. Bacteriol., 149, 534-541.
[Kukuruzinska 1982b] Kukuruzinska, M.A.; Weigel, N.; Waygood, E.B. Enzyme I from Salmonella typhimurium (1982), Methods Enzymol., 90, 431-436.
[Waygood 1980] Waygood, E.B.; Steeves, T. Enzyme I of the phosphoenolpyruvate: sugar phosphotransferase system of Escherichia coli. Purification to homogeneity and some properties (1980), Can. J. Biochem., 58, 40-48.
[Saier 1980] Saier, M.H.; Schmidt, M.R.; Lin, P. Phosphoryl exchange reaction catalyzed by enzyme I of the bacterial phosphoenolpyruvate: sugar phosphotransferase system. Kinetic characterization (1980), J. Biol. Chem., 255, 8579-8584.
[Misset 1980] Misset, O.; Brouwer, M.; Robillard, G.T. Escherichia coli phosphoenolpyruvate-dependent phosphotransferase system. Evidence that the dimer is the active form of enzyme I (1980), Biochemistry, 19, 883-890.
[Jaffor Ullah 1977] Jaffor Ullah, A.H.; Cirillo, V.P. Mycoplasma phosphoenolpyruvate-dependent sugar phosphotransferase system: purification and characterization of enzyme I (1977), J. Bacteriol., 131, 988-996.
[Postma 1976] Postma, P.W.; Roseman, S. The bacterial phosphoenolpyruvate: sugar phosphotransferase system (1976), Biochim. Biophys. Acta, 457, 213-257.
[Walsh 1973] Walsh, C.T.; Kabak, H.R. Vinylglycolic acid. An inactivator of the phosphoenolpyruvate-phosphate transferase system in Escherichia coli (1973), J. Biol. Chem., 248, 5456-5462.
[Saffen 1987] Saffen, D.W.; Presper, K.A.; Doering, T.L.; Roseman, S. Sugar transport by the bacterial phosphotransferase system. Molecular cloning and structural analysis of the Escherichia coli ptsH, ptsI, and crr genes (1987), J. Biol. Chem., 262, 16241-16253.
[Chauvin 1996] Chauvin, F.; Fomenkov, A.; Johnson, C.R.; Roseman, S. The N-terminal domain of Escherichia coli enzyme I of the phosphoenolpyruvate/glycose phosphotransferase system: molecular cloning and characterization (1996), Proc. Natl. Acad. Sci. USA, 93, 7028-7031.
[Dimitrova 2002] Dimitrova, M.N.; Szczepanowski, R.H.; Ruvinov, S.B.; Peterkofsky, A.; Ginsburg, A. Interdomain Interaction and Substrate Coupling Effects on Dimerization and Conformational Stability of Enzyme I of the Escherichia coli Phosphoenolpyruvate:Sugar Phosphotransferase System (2002), Biochemistry, 41, 906-913.
[Ginsburg 2000] Ginsburg, A.; Szczepanowski, R.H.; Ruvinov, S.B.; Nosworthy, N.J.; Sondej, M.; Umland, T.C.; Peterkofsky, A. Conformational stability changes of the amino terminal domain of enzyme I of the Escherichia coli phosphoenolpyruvate: sugar phosphotransferase system produced by substituting alanine or glutamate for the active-site histidine 189: implications for phosphorylation effects (2000), Protein Sci., 9, 1085-1094.
[Kok 2003] Kok, M.; Bron, G.; Erni, B.; Mukhija, S. Effect of enzyme I of the bacterial phosphoenolpyruvate: sugar phosphotransferase system (PTS) on virulence in a murine model (2003), Microbiology, 149, 2645-2652.
[Mao 1995] Mao, Q.; Schunk, T.; Gerber, B.; Erni, B. A string of enzymes, purification and characterization of a fusion protein comprising the four subunits of the glucose phosphotransferase system of Escherichia coli (1995), J. Biol. Chem., 270, 18295-18300.
[Napper 1999] Napper, S.; Delbaere, L.T.J.; Waygood, E.B. The aspartyl replacement of the active site histidine in histidine-containing protein, HPr, of the Escherichia coli phosphoenolpyruvate:sugar phosphotransferase system can accept and donate a phosphoryl group. Spontaneous dephosphorylation of acyl-phosphate autocatalyzes an internal cyclization (1999), J. Biol. Chem., 274, 21776-21782.
[Seok 1996] Seok, Y.J.; Lee, B.R.; Gazdar, C.; Svenson, I.; Yadla, N.; Peterkofsky, A. Importance of the region around glycine-338 for the activity of enzyme I of the Escherichia coli phosphoenolpyruvate:sugar phosphotransferase system (1996), Biochemistry, 35, 236-242.
[Sutrina 2002] Sutrina, S.L.; Alleyne, L.; Hoyte, K.; Blenman, M. Effect of replacing the general energy-coupling proteins of the PEP:Sugar phosphotransferase system of Salmonella typhimurium with their fructose-inducible counterparts on utilization of the PTS sugar glucitol (2002), Microbiology, 148, 3857-3864.
[Patel 2004] Patel, H.V.; Vyas, K.A.; Li, X.; Savtchenko, R.; Roseman, S. Subcellular distribution of enzyme I of the Escherichia coli phosphoenolpyruvate:glycose phosphotransferase system depends on growth conditions (2004), Proc. Natl. Acad. Sci. USA, 101, 17486-17491.
[Dimitrova 2003] Dimitrova, M.N.; Peterkofsky, A.; Ginsburg, A. Opposing effects of phosphoenolpyruvate and pyruvate with Mg(2+) on the conformational stability and dimerization of phosphotransferase enzyme I from Escherichia coli (2003), Protein Sci., 12, 2047-2056.
[Casabon 2006] Casabon, I.; Couture, M.; Vaillancourt, K.; Vadeboncoeur, C. Synthesis of HPr(Ser-P)(His-P) by enzyme I of the phosphoenolpyruvate: sugar phosphotransferase system of Streptococcus salivarius (2006), Biochemistry, 45, 6692-6702.
[Hurtado-Gomez 2006] Hurtado-Gomez, E.; Fernandez-Ballester, G.; Nothaft, H.; Gomez, J.; Titgemeyer, F.; Neira, J.L. Biophysical characterization of the enzyme I of the Streptomyces coelicolor phosphoenolpyruvate:sugar phosphotransferase system (2006), Biophys. J., 90, 4592-4604.
[Patel 2006a] Patel, H.V.; Vyas, K.A.; Savtchenko, R.; Roseman, S. The monomer/dimer transition of enzyme I of the Escherichia coli phosphotransferase system (2006), J. Biol. Chem., 281, 17570-17578.
[Patel 2006b] Patel, H.V.; Vyas, K.A.; Mattoo, R.L.; Southworth, M.; Perler, F.B.; Comb, D.; Roseman, S. Properties of the C-terminal domain of enzyme I of the Escherichia coli phosphotransferase system (2006), J. Biol. Chem., 281, 17579-17587.
[Teplyakov 2006] Teplyakov, A.; Lim, K.; Zhu, P.P.; Kapadia, G.; Chen, C.C.; Schwartz, J.; Howard, A.; Reddy, P.T.; Peterkofsky, A.; Herzberg, O. Structure of phosphorylated enzyme I, the phosphoenolpyruvate:sugar phosphotransferase system sugar translocation signal protein (2006), Proc. Natl. Acad. Sci. USA, 103, 16218-16223.
[Hurtado-Gomez 2008] Hurtado-Gomez, E.; Abian, O.; Munoz, F.J.; Hernaiz, M.J.; Velazquez-Campoy, A.; Neira, J.L. Defining the epitope region of a peptide from the Streptomyces coelicolor phosphoenolpyruvate:sugar phosphotransferase system able to bind to the enzyme I (2008), Biophys. J., 95, 1336-1348.
[Gaigalat 2007] Gaigalat, L.; Schlueter, J.P.; Hartmann, M.; Mormann, S.; Tauch, A.; Puehler, A.; Kalinowski, J. The DeoR-type transcriptional regulator SugR acts as a repressor for genes encoding the phosphoenolpyruvate:sugar phosphotransferase system (PTS) in Corynebacterium glutamicum (2007), BMC Mol. Biol., 8, 104.
[Sutrina 2007] Sutrina, S.L.; Inniss, P.I.; Lazarus, L.; Inglis, L.; Maximilien, J. Replacing the general energy-coupling proteins of the phosphoenolpyruvate:sugar phosphotransferase system of Salmonella typhimurium with fructose-inducible counterparts results in the inability to utilize nonphosphotransferase system sugars (2007), Can. J. Microbiol., 53, 586-598.
[Jiang 2010] Jiang, L.; Cai, J.; Wang, J.; Liang, S.; Xu, Z.; Yang, S.T. Phosphoenolpyruvate-dependent phosphorylation of sucrose by Clostridium tyrobutyricum ZJU 8235: evidence for the phosphotransferase transport system (2010), Biores. Technol., 101, 304-309.
[Escalante 2012] Escalante, A.; Salinas Cervantes, A.; Gosset, G.; Bolívar, F. Current knowledge of the Escherichia coli phosphoenolpyruvate-carbohydrate phosphotransferase system: peculiarities of regulation and impact on growth and product formation (2012), Appl. Microbiol. Biotechnol., 94, 1483-1494.
[Domenech 2012a] Domenech, R.; Martinez-Gomez, A.; Aguado-Llera, D.; Martinez-Rodriguez, S.; Clemente-Jimenez, J.; Velazquez-Campoy, A.; Neira, J. Stability and binding of the phosphorylated species of the N-terminal domain of enzyme I and the histidine phosphocarrier protein from the Streptomyces coelicolor phosphoenolpyruvate:sugar phosphotransferase system (2012), Arch. Biochem. Biophys., 526, 44-53.
[Navdaeva 2011] Navdaeva, V.; Zurbriggen, A.; Waltersperger, S.; Schneider, P.; Oberholzer, A.; Baehler, P.; Baechler, C.; Grieder, A.; Baumann, U.; Erni, B. Phosphoenolpyruvate: sugar phosphotransferase system from the hyperthermophilic Thermoanaerobacter tengcongensis (2011), Biochemistry, 50, 1184-1193.
[Gabor 2011] Gabor, E.; Goehler, A.K.; Kosfeld, A.; Staab, A.; Kremling, A.; Jahreis, K. The phosphoenolpyruvate-dependent glucose-phosphotransferase system from Escherichia coli K-12 as the center of a network regulating carbohydrate flux in the cell (2011), Eur. J. Cell Biol., 90, 711-720.
[Houot 2010] Houot, L.; Chang, S.; Pickering, B.; Absalon, C.; Watnick, P. The phosphoenolpyruvate phosphotransferase system regulates Vibrio cholerae biofilm formation through multiple independent pathways (2010), J. Bacteriol., 192, 3055-3067.
[Lazazzera 2010] Lazazzera, B. The phosphoenolpyruvate phosphotransferase system: As important for biofilm formation by Vibrio cholerae as it is for metabolism in Escherichia coli (2010), J. Bacteriol., 192, 4083-4085.
[Pickl 2012] Pickl, A.; Johnsen, U.; Schoenheit, P. Fructose degradation in the haloarchaeon Haloferax volcanii involves a bacterial type phosphoenolpyruvate-dependent phosphotransferase system, fructose-1-phosphate kinase, and class II fructose-1,6-bisphosphate aldolase (2012), J. Bacteriol., 194, 3088-3097.
[Pereira 2012] Pereira, C.; Santos, A.; Bejerano-Sagie, M.; Correia, P.; Marques, J.; Xavier, K. Phosphoenolpyruvate phosphotransferase system regulates detection and processing of the quorum sensing signal autoinducer-2 (2012), Mol. Microbiol., 84, 93-104.
[Romero-Beviar 2010] Romero-Beviar, M.; Martinez-Rodriguez, S.; Prieto, J.; Goormaghtigh, E.; Ariz, U.; Martinez-Chantar, M. de la L.; Gomez, J.; Neira, J.L. The N-terminal domain of the enzyme I is a monomeric well-folded protein with a low conformational stability and residual structure in the unfolded state (2010), Protein Eng. Des. Sel., 23, 729-742.
[Yun 2012] Yun, Y.; Suh, J. Calorimetric and spectroscopic investigation of the interaction between the C-terminal domain of enzyme I and its ligands (2012), Protein Sci., 21, 1726-1733.
[Huang 2013] Huang, K.J.; Lin, S.H.; Lin, M.R.; Ku, H.; Szkaradek, N.; Marona, H.; Hsu, A.; Shiuan, D. Xanthone derivatives could be potential antibiotics: virtual screening for the inhibitors of enzyme I of bacterial phosphoenolpyruvate-dependent phosphotransferase system (2013), J. Antibiot., 66, 453-458.
[Mizrachi Nebenzahl 2016a] Mizrachi Nebenzahl, Y.; Blau, K.; Kushnir, T.; Shagan, M.; Portnoi, M.; Cohen, A.; Azriel, S.; Malka, I.; Adawi, A.; Kafka, D.; Dotan, S.; Guterman, G.; Troib, S.; Fishilevich, T.; Gershoni, J.M.; Braiman, A.; Mitchell, A.M.; Mitchell, T.J.; Porat, N.; Goliand, I.; Chalifa Caspi, V.; Swiatlo, E.; Tal, M.; Ellis, R.; Elia, N.; Dagan, R. Streptococcus pneumoniae cell-wall-localized phosphoenolpyruvate protein phosphotransferase can function as an adhesin: identification of its host target molecules and evaluation of its potential as a vaccine (2016), PLoS ONE, 11, e0150320.
[Morabbi Heravi 2018] Morabbi Heravi, K.; Altenbuchner, J. Cross talk among transporters of the phosphoenolpyruvate-dependent phosphotransferase system in Bacillus subtilis (2018), J. Bacteriol., 200, e00213-18 .
[Lim 2019] Lim, S.; Seo, H.; Jeong, J.; Yoon, H. Understanding the multifaceted roles of the phosphoenolpyruvate phosphotransferase system in regulation of Salmonella virulence using a mutant defective in ptsI and crr expression (2019), Microbiol. Res., 223-225, 63-71 .
[Mizrachi Nebenzahl 2016b] Mizrachi Nebenzahl, Y.; Blau, K.; Kushnir, T.; Shagan, M.; Portnoi, M.; Cohen, A.; Azriel, S.; Malka, I.; Adawi, A.; Kafka, D.; Dotan, S.; Guterman, G.; Troib, S.; Fishilevich, T.; Gershoni, J.M.; Braiman, A.; Mitchell, A.M.; Mitchell, T.J.; Porat, N.; Goliand, I.; Chalifa Caspi, V.; Swiatlo, E.; Tal, Streptococcus pneumoniae cell-wall-localized phosphoenolpyruvate protein phosphotransferase can function as an adhesin identification of its host target molecules and evaluation of its potential as a vaccine (2016), PLoS ONE, 11, e0150320 .